A KEGG ortholog group

Functional classification
- KEGG Orthology (KO) > Not Included in Pathway or Brite > Unclassified: metabolism > Enzymes with EC numbers
- Enzymes > 1. Oxidoreductases > 1.13  Acting on single donors with incorporation of molecular oxygen (oxygenases) > 1.13.11  With incorporation of two atoms of oxygen > 1.13.11.49  chlorite O2-lyase

Name of this ortholog: chlorite dismutase
KEGG ortholog K09162
Symbol: cld
EC: 1.13.11.49

Cross-references
- COG: COG3253
- GO: 0050587

References
- Stenklo K et al. Chlorite dismutase from Ideonella dechloratans. J Biol Inorg Chem 6:601-7 (2001) doi:10.1007/s007750100237
